MNXR131570: reaction in the MetaNetX namespace

Reaction: D-tryptophan + NH4(+) = D-Tryptophanamide + H(+) + H2O
Mass and charge balanced.
EC numbers: 3.5.1

The same reaction in each source database:
- SABIO-RK 12892: H2O + D-Tryptophanamide = NH3 + D-Tryptophan
